Organism: Homo sapiens
Source: PhosphoSitePlus regulatory sites

Modified sites with a known effect (1):
- Y447 phosphorylation: LHKYVVVyFREIDTK | domain SEFIR | function: molecular association, regulation; ubiquitination; phosphorylation | process: cell differentiation, inhibited; carcinogenesis, induced; cell growth, induced; transcription, induced; signaling pathway regulation | protein binding: TRIM56 (induced) | note: induces ERK phosphorylation and IL-17B/IL-17RB signal transduction | PMID 33658352

Protein: IL17RB (interleukin 17 receptor B)
Protein type: Membrane protein, integral
UniProt: Q9NRM6
